N-Alkylglycine (cpd27582) in ModelSEED biochemistry

formula C2H4NO2R, charge 0; SMILES *[NH2+]CC(=O)[O-]

Synonyms: C-terminal glycine residue; NEDD8-C-Terminal-Glycine; SAMP-C-Terminal-Glycine; Ubiquitin-C-Terminal-Glycine; a C-terminal [NEDD8]-glycine; a C-terminal [SAMP]-glycine; a C-terminal [mycofactocin precursor peptide]-glycine; a C-terminal [ubiquitin]-glycine

MetaCyc Mycofactocin-C-Terminal-G, N-Alkylglycine, NEDD8-C-Terminal-Glycine; ChEBI 66884, 83148

Formed in:
- H2O + ATP + tRNA-uridine34 + SAMP-C-Terminal-thiol <=> PPi + AMP + H+ + N-Alkylglycine + tRNA-2-thiouridine34 (rxn41177, EC 2.8.1.13)
- H2O + Precursor Z + 2 SAMP-C-Terminal-thiol <=> 4 H+ + Molybdopterin + 2 N-Alkylglycine (rxn43123)
- H2O + PROTEIN-N-UBIQUITYL-LYSINE <=> N-Alkylglycine + Protein-L-lysine (rxn43491, EC 3.4.19.12, 3.4.19.15)
- H2O + C-terminal glycyl-N-{5-[(4-hydroxyphenyl)methyl]-4,4-dimethyl-2-oxopyrrolidin-3-yl}acetamide residue <=> N-Alkylglycine + 3-amino-5-[(4-hydroxyphenyl)methyl]-4,4-dimethyl-2-pyrrolidin-2-one (rxn60576)
Consumed in:
- H2O + O2 + N-Alkylglycine <=> H2O2 + Glyoxalate + Alkylamines (rxn23600, EC 1.5.3.-, 1.5.3.20)
- ATP + L-Cysteine-Desulfurases + N-Alkylglycine <=> PPi + AMP + S-NEDD8-yl-NEDD8-E1-L-cysteine (rxn40800, EC 6.2.1.r)
- ATP + L-Cysteine-Desulfurases + N-Alkylglycine <=> PPi + AMP + S-SAMP-SAP-E1-L-cysteine (rxn41451, EC 6.2.1.55)
- ATP + H+ + N-Alkylglycine <=> PPi + SAMP-C-Terminal-adenylate (rxn46225, EC 2.7.7.100)
- ATP + L-Cysteine-Desulfurases + N-Alkylglycine <=> PPi + AMP + S-ubiquitinyl-UAP-E1-L-cysteine (rxn47339, EC 6.2.1.45)
- H2O + O2 + N-Alkylglycine <=> H2O2 + Glyoxalate + Aralkylamine (rxn50251)